# cortisol:NAD+ 11-oxidoreductase
KEGG reaction R02834

[Equation]
Cortisol + NAD+ <=> Cortisone + NADH + H+

[Compounds]
- NAD+ (C00003, C21H28N7O14P2)
- NADH (C00004, C21H29N7O14P2)
- H+ (C00080, H)
- Cortisol (C00735, C21H30O5)
- Cortisone (C00762, C21H28O5)

[Substrate-product pairs]
- NAD+ / NADH (RC00001)
- Cortisol / Cortisone (RC00154)

[Pathways]
- Steroid hormone biosynthesis (map00140)
- Metabolic pathways (map01100)

[Modules]
- C21-Steroid hormone biosynthesis, progesterone => cortisol/cortisone (M00109)

[Enzymes]
- (EC 1.1.1.-)

[Orthologs]
- corticosteroid 11-beta-dehydrogenase isozyme 2 (HSD11B2, K00071): human HSD11B2

[Comment]
- NADP+ (see R02836)

[Cross-references]
- RHEA: 50211
